methacrylaldehyde (part 3 of 27)
Homo sapiens, Comparative Toxicogenomics Database, MeSH C039175

- [Air Pollutants results in increased abundance of [Acrolein co-treated with methacrylaldehyde co-treated with alpha-pinene co-treated with Ozone]] which results in increased oxidation of ATM mRNA (PMID 32699268)
- [Acrolein co-treated with methacrylaldehyde co-treated with alpha-pinene co-treated with Ozone] results in decreased expression of ATOSA mRNA (PMID 32699268)
- [Air Pollutants results in increased abundance of [Acrolein co-treated with methacrylaldehyde co-treated with alpha-pinene co-treated with Ozone]] which results in decreased expression of ATOSA mRNA (PMID 32699268)
- [Acrolein co-treated with methacrylaldehyde co-treated with alpha-pinene co-treated with Ozone] results in decreased expression of ATOSB mRNA (PMID 32699268)
- [Air Pollutants results in increased abundance of [Acrolein co-treated with methacrylaldehyde co-treated with alpha-pinene co-treated with Ozone]] which results in decreased expression of ATOSB mRNA (PMID 32699268)
- [Acrolein co-treated with methacrylaldehyde co-treated with alpha-pinene co-treated with Ozone] results in increased oxidation of ATP13A2 mRNA (PMID 32699268)
- [Air Pollutants results in increased abundance of [Acrolein co-treated with methacrylaldehyde co-treated with alpha-pinene co-treated with Ozone]] which results in increased oxidation of ATP13A2 mRNA (PMID 32699268)
- [Acrolein co-treated with methacrylaldehyde co-treated with Ozone] results in increased expression of ATP2A1 mRNA (PMID 32845096)
- [Acrolein co-treated with methacrylaldehyde co-treated with alpha-pinene co-treated with Ozone] results in decreased expression of ATP2A2 mRNA (PMID 32699268)
- [Acrolein co-treated with methacrylaldehyde co-treated with Ozone] results in increased expression of ATP2A2 mRNA (PMID 32845096)
- [Air Pollutants results in increased abundance of [Acrolein co-treated with methacrylaldehyde co-treated with alpha-pinene co-treated with Ozone]] which results in decreased expression of ATP2A2 mRNA (PMID 32699268)
- [Acrolein co-treated with methacrylaldehyde co-treated with alpha-pinene co-treated with Ozone] results in increased oxidation of ATP2B4 mRNA (PMID 32699268)
- [Air Pollutants results in increased abundance of [Acrolein co-treated with methacrylaldehyde co-treated with alpha-pinene co-treated with Ozone]] which results in increased oxidation of ATP2B4 mRNA (PMID 32699268)
- [Acrolein co-treated with methacrylaldehyde co-treated with alpha-pinene co-treated with Ozone] results in increased oxidation of ATP2C1 mRNA (PMID 32699268)
- [Acrolein co-treated with methacrylaldehyde co-treated with Ozone] results in increased oxidation of ATP2C1 mRNA (PMID 32845096)
- [Air Pollutants results in increased abundance of [Acrolein co-treated with methacrylaldehyde co-treated with alpha-pinene co-treated with Ozone]] which results in increased oxidation of ATP2C1 mRNA (PMID 32699268)
- [Acrolein co-treated with methacrylaldehyde co-treated with alpha-pinene co-treated with Ozone] results in increased expression of ATP5F1D mRNA (PMID 32699268)
- [Air Pollutants results in increased abundance of [Acrolein co-treated with methacrylaldehyde co-treated with alpha-pinene co-treated with Ozone]] which results in increased expression of ATP5F1D mRNA (PMID 32699268)
- [Acrolein co-treated with methacrylaldehyde co-treated with alpha-pinene co-treated with Ozone] results in decreased expression of ATP5PB mRNA (PMID 32699268)
- [Air Pollutants results in increased abundance of [Acrolein co-treated with methacrylaldehyde co-treated with alpha-pinene co-treated with Ozone]] which results in decreased expression of ATP5PB mRNA (PMID 32699268)
- [Acrolein co-treated with methacrylaldehyde co-treated with alpha-pinene co-treated with Ozone] results in increased oxidation of ATP6AP2 mRNA (PMID 32699268)
- [Air Pollutants results in increased abundance of [Acrolein co-treated with methacrylaldehyde co-treated with alpha-pinene co-treated with Ozone]] which results in increased oxidation of ATP6AP2 mRNA (PMID 32699268)
- [Acrolein co-treated with methacrylaldehyde co-treated with alpha-pinene co-treated with Ozone] results in increased oxidation of ATP6V0A1 mRNA (PMID 32699268)
- [Air Pollutants results in increased abundance of [Acrolein co-treated with methacrylaldehyde co-treated with alpha-pinene co-treated with Ozone]] which results in increased oxidation of ATP6V0A1 mRNA (PMID 32699268)
- [Acrolein co-treated with methacrylaldehyde co-treated with alpha-pinene co-treated with Ozone] results in increased oxidation of ATP6V0D1 mRNA (PMID 32699268)
- [Acrolein co-treated with methacrylaldehyde co-treated with Ozone] results in increased oxidation of ATP6V0D1 mRNA (PMID 32845096)
- [Air Pollutants results in increased abundance of [Acrolein co-treated with methacrylaldehyde co-treated with alpha-pinene co-treated with Ozone]] which results in increased oxidation of ATP6V0D1 mRNA (PMID 32699268)
- [Acrolein co-treated with methacrylaldehyde co-treated with alpha-pinene co-treated with Ozone] results in decreased expression of ATP6V1B2 mRNA (PMID 32699268)
- [Air Pollutants results in increased abundance of [Acrolein co-treated with methacrylaldehyde co-treated with alpha-pinene co-treated with Ozone]] which results in decreased expression of ATP6V1B2 mRNA (PMID 32699268)
- [Acrolein co-treated with methacrylaldehyde co-treated with alpha-pinene co-treated with Ozone] results in increased oxidation of ATP6V1D mRNA (PMID 32699268)
- [Air Pollutants results in increased abundance of [Acrolein co-treated with methacrylaldehyde co-treated with alpha-pinene co-treated with Ozone]] which results in increased oxidation of ATP6V1D mRNA (PMID 32699268)
- [Acrolein co-treated with methacrylaldehyde co-treated with alpha-pinene co-treated with Ozone] results in decreased expression of ATPAF1 mRNA (PMID 32699268)
- [Acrolein co-treated with methacrylaldehyde co-treated with Ozone] results in decreased expression of ATPAF1 mRNA (PMID 32845096)
- [Air Pollutants results in increased abundance of [Acrolein co-treated with methacrylaldehyde co-treated with alpha-pinene co-treated with Ozone]] which results in decreased expression of ATPAF1 mRNA (PMID 32699268)
- [Acrolein co-treated with methacrylaldehyde co-treated with alpha-pinene co-treated with Ozone] results in decreased expression of ATRX mRNA (PMID 32699268)
- [Air Pollutants results in increased abundance of [Acrolein co-treated with methacrylaldehyde co-treated with alpha-pinene co-treated with Ozone]] which results in decreased expression of ATRX mRNA (PMID 32699268)
- [Acrolein co-treated with methacrylaldehyde co-treated with alpha-pinene co-treated with Ozone] results in decreased expression of ATXN1L mRNA (PMID 32699268)
- [Air Pollutants results in increased abundance of [Acrolein co-treated with methacrylaldehyde co-treated with alpha-pinene co-treated with Ozone]] which results in decreased expression of ATXN1L mRNA (PMID 32699268)
- [Acrolein co-treated with methacrylaldehyde co-treated with Ozone] results in increased expression of ATXN2L mRNA (PMID 32845096)
- [Acrolein co-treated with methacrylaldehyde co-treated with Ozone] results in decreased expression of ATXN3 mRNA (PMID 32845096)
- [Acrolein co-treated with methacrylaldehyde co-treated with alpha-pinene co-treated with Ozone] results in decreased expression of ATXN7L3 mRNA (PMID 32699268)
- [Acrolein co-treated with methacrylaldehyde co-treated with Ozone] results in decreased expression of ATXN7L3 mRNA (PMID 32845096)
- [Air Pollutants results in increased abundance of [Acrolein co-treated with methacrylaldehyde co-treated with alpha-pinene co-treated with Ozone]] which results in decreased expression of ATXN7L3 mRNA (PMID 32699268)
- [Acrolein co-treated with methacrylaldehyde co-treated with alpha-pinene co-treated with Ozone] results in increased expression of AURKA mRNA (PMID 32699268)
- [Air Pollutants results in increased abundance of [Acrolein co-treated with methacrylaldehyde co-treated with alpha-pinene co-treated with Ozone]] which results in increased expression of AURKA mRNA (PMID 32699268)
- [Acrolein co-treated with methacrylaldehyde co-treated with alpha-pinene co-treated with Ozone] results in increased oxidation of AZIN1 mRNA (PMID 32699268)
- [Air Pollutants results in increased abundance of [Acrolein co-treated with methacrylaldehyde co-treated with alpha-pinene co-treated with Ozone]] which results in increased oxidation of AZIN1 mRNA (PMID 32699268)
- [Acrolein co-treated with methacrylaldehyde co-treated with alpha-pinene co-treated with Ozone] results in increased expression of B3GALNT1 mRNA (PMID 32699268)
- [Air Pollutants results in increased abundance of [Acrolein co-treated with methacrylaldehyde co-treated with alpha-pinene co-treated with Ozone]] which results in increased expression of B3GALNT1 mRNA (PMID 32699268)
- [Acrolein co-treated with methacrylaldehyde co-treated with alpha-pinene co-treated with Ozone] results in increased expression of B4GALT2 mRNA (PMID 32699268)
- [Air Pollutants results in increased abundance of [Acrolein co-treated with methacrylaldehyde co-treated with alpha-pinene co-treated with Ozone]] which results in increased expression of B4GALT2 mRNA (PMID 32699268)
- [Acrolein co-treated with methacrylaldehyde co-treated with alpha-pinene co-treated with Ozone] results in increased expression of B4GALT4 mRNA (PMID 32699268)
- [Air Pollutants results in increased abundance of [Acrolein co-treated with methacrylaldehyde co-treated with alpha-pinene co-treated with Ozone]] which results in increased expression of B4GALT4 mRNA (PMID 32699268)
- [Acrolein co-treated with methacrylaldehyde co-treated with alpha-pinene co-treated with Ozone] results in increased oxidation of B4GALT7 mRNA (PMID 32699268)
- [Air Pollutants results in increased abundance of [Acrolein co-treated with methacrylaldehyde co-treated with alpha-pinene co-treated with Ozone]] which results in increased oxidation of B4GALT7 mRNA (PMID 32699268)
- [Acrolein co-treated with methacrylaldehyde co-treated with Ozone] results in decreased expression of BACE2 mRNA (PMID 32845096)
- [Acrolein co-treated with methacrylaldehyde co-treated with alpha-pinene co-treated with Ozone] results in increased oxidation of BACH1 mRNA (PMID 32699268)
- [Air Pollutants results in increased abundance of [Acrolein co-treated with methacrylaldehyde co-treated with alpha-pinene co-treated with Ozone]] which results in increased oxidation of BACH1 mRNA (PMID 32699268)
- [Acrolein co-treated with methacrylaldehyde co-treated with alpha-pinene co-treated with Ozone] results in decreased expression of BAG1 mRNA (PMID 32699268)
- [Air Pollutants results in increased abundance of [Acrolein co-treated with methacrylaldehyde co-treated with alpha-pinene co-treated with Ozone]] which results in decreased expression of BAG1 mRNA (PMID 32699268)
- [Acrolein co-treated with methacrylaldehyde co-treated with alpha-pinene co-treated with Ozone] results in increased oxidation of BAIAP2 mRNA (PMID 32699268)
- [Air Pollutants results in increased abundance of [Acrolein co-treated with methacrylaldehyde co-treated with alpha-pinene co-treated with Ozone]] which results in increased oxidation of BAIAP2 mRNA (PMID 32699268)
- [Acrolein co-treated with methacrylaldehyde co-treated with alpha-pinene co-treated with Ozone] results in increased oxidation of BAX mRNA (PMID 32699268)
- [Air Pollutants results in increased abundance of [Acrolein co-treated with methacrylaldehyde co-treated with alpha-pinene co-treated with Ozone]] which results in increased oxidation of BAX mRNA (PMID 32699268)
- [Acrolein co-treated with methacrylaldehyde co-treated with alpha-pinene co-treated with Ozone] results in decreased expression of BAZ2B mRNA (PMID 32699268)
- [Air Pollutants results in increased abundance of [Acrolein co-treated with methacrylaldehyde co-treated with alpha-pinene co-treated with Ozone]] which results in decreased expression of BAZ2B mRNA (PMID 32699268)
- [Acrolein co-treated with methacrylaldehyde co-treated with alpha-pinene co-treated with Ozone] results in increased expression of BBC3 mRNA (PMID 32699268)
- [Air Pollutants results in increased abundance of [Acrolein co-treated with methacrylaldehyde co-treated with alpha-pinene co-treated with Ozone]] which results in increased expression of BBC3 mRNA (PMID 32699268)
- [Acrolein co-treated with methacrylaldehyde co-treated with alpha-pinene co-treated with Ozone] results in decreased expression of BBX mRNA (PMID 32699268)
- [Air Pollutants results in increased abundance of [Acrolein co-treated with methacrylaldehyde co-treated with alpha-pinene co-treated with Ozone]] which results in decreased expression of BBX mRNA (PMID 32699268)
- [Acrolein co-treated with methacrylaldehyde co-treated with alpha-pinene co-treated with Ozone] results in increased oxidation of BCAR3 mRNA (PMID 32699268)
- [Air Pollutants results in increased abundance of [Acrolein co-treated with methacrylaldehyde co-treated with alpha-pinene co-treated with Ozone]] which results in increased oxidation of BCAR3 mRNA (PMID 32699268)
- [Acrolein co-treated with methacrylaldehyde co-treated with alpha-pinene co-treated with Ozone] results in decreased expression of BCAS3 mRNA (PMID 32699268)
- [Acrolein co-treated with methacrylaldehyde co-treated with Ozone] results in decreased expression of BCAS3 mRNA (PMID 32845096)
- [Air Pollutants results in increased abundance of [Acrolein co-treated with methacrylaldehyde co-treated with alpha-pinene co-treated with Ozone]] which results in decreased expression of BCAS3 mRNA (PMID 32699268)
- [Acrolein co-treated with methacrylaldehyde co-treated with alpha-pinene co-treated with Ozone] results in increased oxidation of BCKDHA mRNA (PMID 32699268)
- [Air Pollutants results in increased abundance of [Acrolein co-treated with methacrylaldehyde co-treated with alpha-pinene co-treated with Ozone]] which results in increased oxidation of BCKDHA mRNA (PMID 32699268)
- [Acrolein co-treated with methacrylaldehyde co-treated with alpha-pinene co-treated with Ozone] results in decreased expression of BCL2L11 mRNA (PMID 32699268)
- [Acrolein co-treated with methacrylaldehyde co-treated with Ozone] results in decreased expression of BCL2L11 mRNA (PMID 32845096)
- [Air Pollutants results in increased abundance of [Acrolein co-treated with methacrylaldehyde co-treated with alpha-pinene co-treated with Ozone]] which results in decreased expression of BCL2L11 mRNA (PMID 32699268)
- [Acrolein co-treated with methacrylaldehyde co-treated with alpha-pinene co-treated with Ozone] results in increased oxidation of BCLAF1 mRNA (PMID 32699268)
- [Acrolein co-treated with methacrylaldehyde co-treated with Ozone] results in increased oxidation of BCLAF1 mRNA (PMID 32845096)
- [Air Pollutants results in increased abundance of [Acrolein co-treated with methacrylaldehyde co-treated with alpha-pinene co-treated with Ozone]] which results in increased oxidation of BCLAF1 mRNA (PMID 32699268)
- [Acrolein co-treated with methacrylaldehyde co-treated with alpha-pinene co-treated with Ozone] results in increased oxidation of BCOR mRNA (PMID 32699268)
- [Air Pollutants results in increased abundance of [Acrolein co-treated with methacrylaldehyde co-treated with alpha-pinene co-treated with Ozone]] which results in increased oxidation of BCOR mRNA (PMID 32699268)
- [Acrolein co-treated with methacrylaldehyde co-treated with alpha-pinene co-treated with Ozone] results in decreased expression of BEST1 mRNA (PMID 32699268)
- [Air Pollutants results in increased abundance of [Acrolein co-treated with methacrylaldehyde co-treated with alpha-pinene co-treated with Ozone]] which results in decreased expression of BEST1 mRNA (PMID 32699268)
- [Acrolein co-treated with methacrylaldehyde co-treated with alpha-pinene co-treated with Ozone] results in decreased expression of BIVM mRNA (PMID 32699268)
- [Air Pollutants results in increased abundance of [Acrolein co-treated with methacrylaldehyde co-treated with alpha-pinene co-treated with Ozone]] which results in decreased expression of BIVM mRNA (PMID 32699268)
- [Acrolein co-treated with methacrylaldehyde co-treated with alpha-pinene co-treated with Ozone] results in decreased expression of BLM mRNA (PMID 32699268)
- [Air Pollutants results in increased abundance of [Acrolein co-treated with methacrylaldehyde co-treated with alpha-pinene co-treated with Ozone]] which results in decreased expression of BLM mRNA (PMID 32699268)
- [Acrolein co-treated with methacrylaldehyde co-treated with alpha-pinene co-treated with Ozone] results in increased oxidation of BLOC1S5 mRNA (PMID 32699268)
- [Air Pollutants results in increased abundance of [Acrolein co-treated with methacrylaldehyde co-treated with alpha-pinene co-treated with Ozone]] which results in increased oxidation of BLOC1S5 mRNA (PMID 32699268)
- [Acrolein co-treated with methacrylaldehyde co-treated with alpha-pinene co-treated with Ozone] results in increased oxidation of BLOC1S5-TXNDC5 mRNA (PMID 32699268)
- [Air Pollutants results in increased abundance of [Acrolein co-treated with methacrylaldehyde co-treated with alpha-pinene co-treated with Ozone]] which results in increased oxidation of BLOC1S5-TXNDC5 mRNA (PMID 32699268)
- [Acrolein co-treated with methacrylaldehyde co-treated with alpha-pinene co-treated with Ozone] results in decreased expression of and results in increased oxidation of BLTP1 mRNA (PMID 32699268)
- [Air Pollutants results in increased abundance of [Acrolein co-treated with methacrylaldehyde co-treated with alpha-pinene co-treated with Ozone]] which results in decreased expression of and results in increased oxidation of BLTP1 mRNA (PMID 32699268)
- [Acrolein co-treated with methacrylaldehyde co-treated with alpha-pinene co-treated with Ozone] results in increased expression of BMP1 mRNA (PMID 32699268)
- [Acrolein co-treated with methacrylaldehyde co-treated with Ozone] results in increased expression of BMP1 mRNA (PMID 32845096)
- [Air Pollutants results in increased abundance of [Acrolein co-treated with methacrylaldehyde co-treated with alpha-pinene co-treated with Ozone]] which results in increased expression of BMP1 mRNA (PMID 32699268)
- [Acrolein co-treated with methacrylaldehyde co-treated with alpha-pinene co-treated with Ozone] results in decreased expression of BNIP3L mRNA (PMID 32699268)
- [Acrolein co-treated with methacrylaldehyde co-treated with Ozone] results in decreased expression of BNIP3L mRNA (PMID 32845096)
- [Air Pollutants results in increased abundance of [Acrolein co-treated with methacrylaldehyde co-treated with alpha-pinene co-treated with Ozone]] which results in decreased expression of BNIP3L mRNA (PMID 32699268)
- [Acrolein co-treated with methacrylaldehyde co-treated with alpha-pinene co-treated with Ozone] results in increased expression of BOD1 mRNA (PMID 32699268)
- [Air Pollutants results in increased abundance of [Acrolein co-treated with methacrylaldehyde co-treated with alpha-pinene co-treated with Ozone]] which results in increased expression of BOD1 mRNA (PMID 32699268)
- [Acrolein co-treated with methacrylaldehyde co-treated with alpha-pinene co-treated with Ozone] results in increased expression of BORA mRNA (PMID 32699268)
- [Air Pollutants results in increased abundance of [Acrolein co-treated with methacrylaldehyde co-treated with alpha-pinene co-treated with Ozone]] which results in increased expression of BORA mRNA (PMID 32699268)
- [Acrolein co-treated with methacrylaldehyde co-treated with alpha-pinene co-treated with Ozone] results in decreased expression of BPTF mRNA (PMID 32699268)
- [Air Pollutants results in increased abundance of [Acrolein co-treated with methacrylaldehyde co-treated with alpha-pinene co-treated with Ozone]] which results in decreased expression of BPTF mRNA (PMID 32699268)
- [Acrolein co-treated with methacrylaldehyde co-treated with alpha-pinene co-treated with Ozone] results in decreased expression of BRCA1 mRNA (PMID 32699268)
- [Air Pollutants results in increased abundance of [Acrolein co-treated with methacrylaldehyde co-treated with alpha-pinene co-treated with Ozone]] which results in decreased expression of BRCA1 mRNA (PMID 32699268)
- [Acrolein co-treated with methacrylaldehyde co-treated with alpha-pinene co-treated with Ozone] results in decreased expression of BRD1 mRNA (PMID 32699268)
- [Air Pollutants results in increased abundance of [Acrolein co-treated with methacrylaldehyde co-treated with alpha-pinene co-treated with Ozone]] which results in decreased expression of BRD1 mRNA (PMID 32699268)
- [Acrolein co-treated with methacrylaldehyde co-treated with alpha-pinene co-treated with Ozone] results in decreased expression of and results in increased oxidation of BRD2 mRNA (PMID 32699268)
- [Air Pollutants results in increased abundance of [Acrolein co-treated with methacrylaldehyde co-treated with alpha-pinene co-treated with Ozone]] which results in decreased expression of and results in increased oxidation of BRD2 mRNA (PMID 32699268)
- [Acrolein co-treated with methacrylaldehyde co-treated with alpha-pinene co-treated with Ozone] results in decreased expression of and results in increased oxidation of BRD8 mRNA (PMID 32699268)
- [Air Pollutants results in increased abundance of [Acrolein co-treated with methacrylaldehyde co-treated with alpha-pinene co-treated with Ozone]] which results in decreased expression of and results in increased oxidation of BRD8 mRNA (PMID 32699268)
- [Acrolein co-treated with methacrylaldehyde co-treated with Ozone] results in increased expression of BRF1 mRNA (PMID 32845096)
- [Acrolein co-treated with methacrylaldehyde co-treated with alpha-pinene co-treated with Ozone] results in increased oxidation of BROX mRNA (PMID 32699268)
- [Air Pollutants results in increased abundance of [Acrolein co-treated with methacrylaldehyde co-treated with alpha-pinene co-treated with Ozone]] which results in increased oxidation of BROX mRNA (PMID 32699268)
- [Acrolein co-treated with methacrylaldehyde co-treated with Ozone] results in increased expression of BRPF3 mRNA (PMID 32845096)
- [Acrolein co-treated with methacrylaldehyde co-treated with alpha-pinene co-treated with Ozone] results in decreased expression of BSDC1 mRNA (PMID 32699268)
- [Air Pollutants results in increased abundance of [Acrolein co-treated with methacrylaldehyde co-treated with alpha-pinene co-treated with Ozone]] which results in decreased expression of BSDC1 mRNA (PMID 32699268)
- [Acrolein co-treated with methacrylaldehyde co-treated with alpha-pinene co-treated with Ozone] results in increased oxidation of BSG mRNA (PMID 32699268)
- [Acrolein co-treated with methacrylaldehyde co-treated with Ozone] results in increased oxidation of BSG mRNA (PMID 32845096)
- [Air Pollutants results in increased abundance of [Acrolein co-treated with methacrylaldehyde co-treated with alpha-pinene co-treated with Ozone]] which results in increased oxidation of BSG mRNA (PMID 32699268)
- [Acrolein co-treated with methacrylaldehyde co-treated with alpha-pinene co-treated with Ozone] results in decreased expression of BTBD3 mRNA (PMID 32699268)
- [Acrolein co-treated with methacrylaldehyde co-treated with Ozone] results in decreased expression of BTBD3 mRNA (PMID 32845096)
- [Air Pollutants results in increased abundance of [Acrolein co-treated with methacrylaldehyde co-treated with alpha-pinene co-treated with Ozone]] which results in decreased expression of BTBD3 mRNA (PMID 32699268)
- [Acrolein co-treated with methacrylaldehyde co-treated with alpha-pinene co-treated with Ozone] results in decreased expression of and results in increased oxidation of BTBD7 mRNA (PMID 32699268)
- [Air Pollutants results in increased abundance of [Acrolein co-treated with methacrylaldehyde co-treated with alpha-pinene co-treated with Ozone]] which results in decreased expression of and results in increased oxidation of BTBD7 mRNA (PMID 32699268)
- [Acrolein co-treated with methacrylaldehyde co-treated with alpha-pinene co-treated with Ozone] results in increased oxidation of BTBD8 mRNA (PMID 32699268)
- [Air Pollutants results in increased abundance of [Acrolein co-treated with methacrylaldehyde co-treated with alpha-pinene co-treated with Ozone]] which results in increased oxidation of BTBD8 mRNA (PMID 32699268)
- [Acrolein co-treated with methacrylaldehyde co-treated with alpha-pinene co-treated with Ozone] results in decreased expression of BTRC mRNA (PMID 32699268)
- [Air Pollutants results in increased abundance of [Acrolein co-treated with methacrylaldehyde co-treated with alpha-pinene co-treated with Ozone]] which results in decreased expression of BTRC mRNA (PMID 32699268)
- [Acrolein co-treated with methacrylaldehyde co-treated with alpha-pinene co-treated with Ozone] results in increased oxidation of BUB1 mRNA (PMID 32699268)
- [Air Pollutants results in increased abundance of [Acrolein co-treated with methacrylaldehyde co-treated with alpha-pinene co-treated with Ozone]] which results in increased oxidation of BUB1 mRNA (PMID 32699268)
- [Acrolein co-treated with methacrylaldehyde co-treated with alpha-pinene co-treated with Ozone] results in increased oxidation of BUD31 mRNA (PMID 32699268)
- [Acrolein co-treated with methacrylaldehyde co-treated with Ozone] results in increased oxidation of BUD31 mRNA (PMID 32845096)
- [Air Pollutants results in increased abundance of [Acrolein co-treated with methacrylaldehyde co-treated with alpha-pinene co-treated with Ozone]] which results in increased oxidation of BUD31 mRNA (PMID 32699268)
- [Acrolein co-treated with methacrylaldehyde co-treated with alpha-pinene co-treated with Ozone] results in increased oxidation of BZW1 mRNA (PMID 32699268)
- [Air Pollutants results in increased abundance of [Acrolein co-treated with methacrylaldehyde co-treated with alpha-pinene co-treated with Ozone]] which results in increased oxidation of BZW1 mRNA (PMID 32699268)
- [Acrolein co-treated with methacrylaldehyde co-treated with alpha-pinene co-treated with Ozone] results in increased oxidation of BZW2 mRNA (PMID 32699268)
- [Acrolein co-treated with methacrylaldehyde co-treated with Ozone] results in increased oxidation of BZW2 mRNA (PMID 32845096)
- [Air Pollutants results in increased abundance of [Acrolein co-treated with methacrylaldehyde co-treated with alpha-pinene co-treated with Ozone]] which results in increased oxidation of BZW2 mRNA (PMID 32699268)
- [Acrolein co-treated with methacrylaldehyde co-treated with Ozone] results in increased oxidation of C11ORF58 mRNA (PMID 32845096)
- [Acrolein co-treated with methacrylaldehyde co-treated with alpha-pinene co-treated with Ozone] results in increased oxidation of C1QBP mRNA (PMID 32699268)
- [Air Pollutants results in increased abundance of [Acrolein co-treated with methacrylaldehyde co-treated with alpha-pinene co-treated with Ozone]] which results in increased oxidation of C1QBP mRNA (PMID 32699268)
- [Acrolein co-treated with methacrylaldehyde co-treated with alpha-pinene co-treated with Ozone] results in increased expression of C1QTNF6 mRNA (PMID 32699268)
- [Air Pollutants results in increased abundance of [Acrolein co-treated with methacrylaldehyde co-treated with alpha-pinene co-treated with Ozone]] which results in increased expression of C1QTNF6 mRNA (PMID 32699268)
- [Acrolein co-treated with methacrylaldehyde co-treated with alpha-pinene co-treated with Ozone] results in decreased expression of C1R mRNA (PMID 32699268)
- [Air Pollutants results in increased abundance of [Acrolein co-treated with methacrylaldehyde co-treated with alpha-pinene co-treated with Ozone]] which results in decreased expression of C1R mRNA (PMID 32699268)
- [Acrolein co-treated with methacrylaldehyde co-treated with alpha-pinene co-treated with Ozone] results in increased oxidation of C1S mRNA (PMID 32699268)
- [Air Pollutants results in increased abundance of [Acrolein co-treated with methacrylaldehyde co-treated with alpha-pinene co-treated with Ozone]] which results in increased oxidation of C1S mRNA (PMID 32699268)
- [Acrolein co-treated with methacrylaldehyde co-treated with alpha-pinene co-treated with Ozone] results in decreased expression of C2CD2 mRNA (PMID 32699268)
- [Air Pollutants results in increased abundance of [Acrolein co-treated with methacrylaldehyde co-treated with alpha-pinene co-treated with Ozone]] which results in decreased expression of C2CD2 mRNA (PMID 32699268)
- [Acrolein co-treated with methacrylaldehyde co-treated with alpha-pinene co-treated with Ozone] results in increased oxidation of C4A mRNA (PMID 32699268)
- [Air Pollutants results in increased abundance of [Acrolein co-treated with methacrylaldehyde co-treated with alpha-pinene co-treated with Ozone]] which results in increased oxidation of C4A mRNA (PMID 32699268)
- [Acrolein co-treated with methacrylaldehyde co-treated with alpha-pinene co-treated with Ozone] results in increased oxidation of C4B mRNA (PMID 32699268)
- [Air Pollutants results in increased abundance of [Acrolein co-treated with methacrylaldehyde co-treated with alpha-pinene co-treated with Ozone]] which results in increased oxidation of C4B mRNA (PMID 32699268)
